Lathosterol (cpd00877) in ModelSEED biochemistry

formula C27H46O, charge 0, mass 386.0; SMILES CC(C)CCC[C@@H](C)[C@H]1CC[C@H]2C3=CC[C@H]4C[C@@H](O)CC[C@]4(C)[C@H]3CC[C@]12C; InChIKey IZVFFXVYBHFIHY-SKCNUYALSA-N

Synonyms: 5alpha-Cholest-7-en-3beta-ol; 5alpha-cholest-7-en-3beta-ol; alpha-cholest-7-en-3beta-ol; cholesta-7-en-3beta-ol; cholesta-7-enol; delta7-cholesten-3-beta-ol; gamma-Cholesterol; gamma-cholesterol

KEGG C01189; MetaCyc CPD-4186; ChEBI 17168; BiGG lthstrl

Formed in:
- 3 O2 + Methostenol => 4 H2O + 3 NADP + CO2 + Lathosterol (rxn03006, EC 1.1.1.170, 1.1.1.270)
- NADPH + H+ + 5alpha-Cholesta-7,24-dien-3beta-ol => NADP + Lathosterol (rxn03973, EC 1.3.1.72)
- 3 NADPH + 3 O2 + 3 H+ + Methostenol => 4 H2O + 3 NADP + CO2 + Lathosterol (rxn06655, EC 1.1.1.170, 1.1.1.270)
- S-Adenosyl-homocysteine + H+ + lophenol <=> S-Adenosyl-L-methionine + Lathosterol (rxn23919)
Consumed in:
- NADH + O2 + H+ + Lathosterol => 2 H2O + NAD + Provitamin D3 (rxn02371, EC 1.14.21.6)
- Lathosterol <=> Zymostenol (rxn02407, EC 5.3.3.5)
- NADPH + O2 + H+ + Lathosterol => 2 H2O + NADP + Provitamin D3 (rxn04993, EC 1.14.21.6)
- O2 + H+ + Lathosterol + NADH-P-OR-NOP <=> 2 H2O + Provitamin D3 + NAD-P-OR-NOP (rxn17125, EC 1.14.21.6)
- O2 + Lathosterol => H2O2 + Provitamin D3 (rxn27971, EC 1.14.21.6)
- O2 + Lathosterol + NAD(P)H <=> H2O + Provitamin D3 + NAD(P) (rxn28881, EC 1.14.21.6)
- NADP + Lathosterol => NADPH + ADP + 5alpha-Cholesta-7,24-dien-3beta-ol (rxn31710, EC 1.3.1.72)
- S-Adenosyl-L-methionine + Lathosterol <=> S-Adenosyl-homocysteine + H+ + Lophenol (rxn41333)
- O2 + 2 H+ + Lathosterol + 2 FERROCYTOCHROME-B5 <=> 2 H2O + Provitamin D3 + 2 FERRICYTOCHROME-B5 (rxn45763)
- NAD + Lathosterol <=> NADH + H+ + 5alpha-cholest-7-en-3-one (rxn50394)
- O2 + 2 H+ + Lathosterol + 2 Fe(II)-[cytochrome b5] <=> 2 H2O + Provitamin D3 + 2 Fe(III)-[cytochrome b5] (rxn52308)
- O2 + Lathosterol + reduced [NADPH--hemoprotein reductase] <=> H2O + H+ + 5alpha-cholestan-7-oxo-3beta-ol + oxidized [NADPH--hemoprotein reductase] (rxn53458)
- O2 + Lathosterol + reduced [NADPH--hemoprotein reductase] <=> H2O + H+ + 7alpha,8alpha-epoxy-5alpha-cholestan-3beta-ol + oxidized [NADPH--hemoprotein reductase] (rxn53459)
- NADP + Lathosterol <=> NADPH + H+ + 5alpha-cholest-7-en-3-one (rxn60024)